Enzyme: PR:000003271
Species: Homo sapiens
Database: iPTMnet

Substrates (phosphorylation sites) (2):
- BUB1 (BUB1 mitotic checkpoint serine/threonine kinase): S593 (PRO); T609 (PRO); PMID 16760428
- BUB1B (BUB1 mitotic checkpoint serine/threonine kinase B): S1043 (PRO); S543 (PRO); S670 (PRO); T620 (PRO); PMID 19015317, 20016069, 17785528
